UGT2B17 (Homo sapiens): relations recorded in Comparative Toxicogenomics Database
This database curates links between chemicals and genes. Its gene-to-gene pairs are inferred by rule, often only because both genes are linked to the same chemical, so the cited papers may not show a direct effect.

UGT2B17 catalyses a step that follows the step catalysed by AKR1C3 [PMID 8798464, 19010312, 20036328]; ALPP [PMID 1495895, 8798464]; CYP11B2 [PMID 8798464, 12783697]; CYP3A4 [PMID 19487251, 31299240]; HSD17B3 [PMID 8798464, 17071532, 17158782]; HSD3B1 [PMID 8798464, 16054388]; SLCO1B1 [PMID 16534140, 31299240]; SLCO1B3 [PMID 16534140, 31299240].
UGT2B17 controls consumption of 17beta-hydroxy-5alpha-androstan-3-one [PMID 8798464]; 4-(N-nitrosomethylamino)-1-(3-pyridyl)butan-1-one [PMID 31307193]; 4-(methylnitrosamino)-1-(3-pyridyl)-1-butanol [PMID 17416778, 26452127]; 4-methylumbelliferone [PMID 8798464, 33290829]; androstane-3,17-diol [PMID 8798464]; androsterone [PMID 8798464, 9295054, 11300766, 14643063, 15117964]; diclofenac [PMID 15843492, 22265884]; eugenol [PMID 8798464]; lorcaserin [PMID 22259019]; pectolinarigenin [PMID 37797876]; testosterone [PMID 8798464]; ursodeoxycholic acid [PMID 31299240]; vorinostat [PMID 25393417].
UGT2B17 controls production of 4-methylumbelliferone beta-D-glucuronide [PMID 33290829].
UGT2B17 has its state changed by CYP2C9 [PMID 25393417, 25986145]; VKORC1 [PMID 25393417, 25986145].
UGT2B17 is affected by 17beta-estradiol [PMID 19619570, 32145629]; 2,3,7,8-tetrachlorodibenzodioxine [PMID 19619570, 21724226, 26159488]; 4-methylumbelliferone [PMID 26875642]; 8-Br-cAMP [PMID 22079614]; Aroclor 1254 [PMID 17851650]; Licochalcone A [PMID 26875642]; O-methyleugenol [PMID 32234424]; aflatoxin B1 [PMID 21641981, 23052194, 27153756, 33354967]; all-trans-retinoic acid [PMID 23724009]; amentoflavone [PMID 29470958]; benzo[a]pyrene [PMID 32234424]; bicalutamide [PMID 15638997]; caffeic acid [PMID 35868516]; calcitriol [PMID 21592394]; chlorogenic acid [PMID 35868516]; cyclosporin A [PMID 27989131]; cylindrospermopsin [PMID 30905859]; daidzein [PMID 16865672]; endosulfan [PMID 26159488]; equol [PMID 16865672]; ethyl methanesulfonate [PMID 23649840]; formaldehyde [PMID 23649840]; genistein [PMID 16865672]; methyl methanesulfonate [PMID 23649840]; p-Coumaric acid [PMID 35868516].
UGT2B17 is affected by p-coumaric acid [PMID 35868516]; phenobarbital [PMID 19084549]; phloretin [PMID 35868516]; phlorizin [PMID 35868516]; pyrrolizidine alkaloid [PMID 26100227]; testosterone [PMID 21592394, 21880219]; valproic acid [PMID 29154799]; warfarin [PMID 25393417].
UGT2B17 is in a complex with AR.